A human gene variant entry

[Variations]
translocation t(14;16)(q32;q23)

[Networks]
Transcription (cancer) (nt06240)

[Diseases]
Multiple myeloma (H00010)

Name of this variant: IGH-MAF fusion
KEGG variant 4094v1, Homo sapiens
Type: 
Gene: MAF  MAF bZIP transcription factor

[References]
Chesi M et al. Frequent dysregulation of the c-maf proto-oncogene at 16q23 by translocation to an Ig locus in multiple myeloma. Blood 91:4457-63 (1998) PMID:9616139
Avet-Loiseau H et al. High incidence of translocations t(11;14)(q13;q32) and t(4;14)(p16;q32) in patients with plasma cell malignancies. Cancer Res 58:5640-5 (1998) PMID:9865713
